Polycomb repressive complex 1, RING1-PCGF2-CBX7-PHC3 variant
Organism: Homo sapiens
Complex Portal accession: CPX-2619
Also called: RING1A-PCGF2-CBX7-PHC3 complex; cPRC1.2 complex; Canonical PRC1 complex

E3 ubiquitin-protein ligase that acts as a transcriptional repressor by mediating the monoubiquitination of Lys-119 of histone H2A, compacting chromatin, stalling RNA polymerase II and transcriptionally silencing genes. CBX7 plays a role in stem cell self-renewal.

Properties: The RING1 and PCGF component associate through extensive contacts between partially hydrophilic surfaces of their RING fingers, forming a heterodimeric RING ubiquitin ligase. The Ub-like motif in RING1 binds the CBX protein. Ub-like motifs of PCGF2/4 proteins bind PHC family members. PRC1 aggregates may form in a cooperativity-driven, hierarchical manner, for example through heterodimerization of RING1-RING2. MBT domain (IPR004092) proteins are often found associated with these complexes.

Gene Ontology: negative regulation of DNA-templated transcription (GO:0045892); histone ubiquitin ligase activity (H2A-K119 specific) (GO:0140862); chromatin (GO:0000785); heterochromatin formation (GO:0031507); PRC1 complex (GO:0035102)

Components:
- CBX7 (Chromobox protein homolog 7, UniProt O95931)
- PCGF2 (Polycomb group RING finger protein 2, UniProt P35227)
- RING1 (E3 ubiquitin-protein ligase RING1, UniProt Q06587)
- PHC3 (Polyhomeotic-like protein 3, UniProt Q8NDX5)

EC: 2.3.2.27
Evidence: biological system reconstruction evidence based on inference from background scientific knowledge used in manual assertion (ECO:0005547)
References: PMID 28087428, PMID 33202645, PMID 34009336, PMID 34659360, PMID 34680880